HAMI3379
Type: synthetic organic

Targets:
- CysLT2 receptor [CYSLTR2] (antagonist, selective; pIC50 7.4; human; PMID 20423349)
- CysLT2 receptor [CYSLTR2] (antagonist; pIC50 8.4-8.4; human; against 10nM LTD4 -LTC4 aequorin-based Ca2+ assay in CHO cells; PMID 20423349)